MNXR166898: reaction in the MetaNetX namespace

Reaction: (9Z)-tetradecenoyl-CoA + diphosphate + AMP = (9Z)-tetradecenoate + ATP + CoA
Mass and charge balanced.
Compounds:
- (9Z)-tetradecenoyl-CoA (MNXM1103805; chebi:65060), C35H56N7O17P3S, charge -4, SMILES CCCC/C=C\CCCCCCCC(=O)SCCNC(=O)CCNC(=O)[C@H](O)C(C)(C)COP(=O)([O-])OP(=O)([O-])OC[C@H]1O[C@@H](N2C=NC3=C2N=CN=C3N)[C@H](O)[C@@H]1OP(=O)([O-])[O-]
- diphosphate (MNXM11; chebi:33019), HO7P2, charge -3, SMILES [H]OP(=O)([O-])OP(=O)([O-])[O-]
- AMP (MNXM728294; chebi:456215), C10H12N5O7P, charge -2, SMILES NC1=NC=NC2=C1N=CN2[C@@H]1O[C@H](COP(=O)([O-])[O-])[C@@H](O)[C@H]1O
- (9Z)-tetradecenoate (MNXM1364444; chebi:32370), C14H25O2, charge -1, SMILES CCCC/C=C\CCCCCCCC(=O)[O-]
- ATP (MNXM3; chebi:30616), C10H12N5O13P3, charge -4, SMILES NC1=NC=NC2=C1N=CN2[C@@H]1O[C@H](COP(=O)([O-])OP(=O)([O-])OP(=O)([O-])[O-])[C@@H](O)[C@H]1O
- CoA (MNXM727276; chebi:57287), C21H32N7O16P3S, charge -4, SMILES CC(C)(COP(=O)([O-])OP(=O)([O-])OC[C@H]1O[C@@H](N2C=NC3=C2N=CN=C3N)[C@H](O)[C@@H]1OP(=O)([O-])[O-])[C@@H](O)C(=O)NCCC(=O)NCCS

The same reaction in each source database:
- Rhea 33643: (9Z)-tetradecenoate + ATP + CoA = (9Z)-tetradecenoyl-CoA + AMP + diphosphate
